EMX1 (empty spiracles homeobox 1)
Signalling relations curated in SPIKE. Organism: Homo sapiens.

- Interacts with: RBM10 (IP) [PMID 16713569]